A compound

[Properties]
* Formula: C20H22N2O8
* Exact mass: 418.1376
* Mol weight: 418.40

Name of this compound: 2-N,6-N-Bis(2,3-dihydroxybenzoyl)-L-lysine
KEGG compound C06446

[Cross-references]
* PubChem: 8679
* KNApSAcK: C00027914
* PDB-CCD: 95B[PDBj]
* NIKKAJI: J2.767.406B
